Text mining of the figure suggests these Homo sapiens genes: ANKRD22, NUSAP1, CTNNB1

Caption: The regulatory mechanism underlying the effects of ANKRD22 on breast cancer cell growth. ANKRD22 enhanced breast cancer cell growth by activating the Wnt/β-catenin pathway via modulating NuSAP1 expression. ANKRD22: Ankyrin repeat domain 22; NuSAP1: Nucleolar and spindle-associated protein 1.
Paper: ANKRD22 enhances breast cancer cell malignancy by activating the Wnt/β-catenin pathway via modulating NuSAP1 expression. Yange Wu, et al. Bosn J Basic Med Sci. 2021 Jun;21(3):294-304. PMC8112564, F6
Pathway figure: ANKRD22 enhances breast cancer cell malignancy by activating the Wnt/Beta-catenin pathway via modulating NuSAP1 expression
